Automatic matches of the figure's words to Homo sapiens gene names (unchecked): TNF, CGAS, TBK1, IRF3

Caption: The mechanism of the canonical cGAS/STING signaling pathway
Paper: Research and progress of cGAS/STING/NLRP3 signaling pathway: a mini review. Ke-qian Chen, et al. Front Immunol. 2025;16(NA). PMC12129981, F1
Pathway figure: Research and progress of cGAS/STING/NLRP3 signaling pathway: a mini review
